SLK19 (SGD:S000005721)
Organism: Saccharomyces cerevisiae S288C
Type: Gene Ontology causal activity model

Annotated activities:
- SLK19 acts in mitotic spindle organization [PMID 10427094, PMID 11533655]
- SLK19 acts in centromere clustering [PMID 23283988]
- SLK19 acts in chromosome segregation [PMID 16443750]
- SLK19 has no recorded molecular function [GO_REF:0000015]
- SLK19 acts causally upstream of or within centromere clustering [PMID 42461244]
- SLK19 acts in positive regulation of exit from mitosis [PMID 14551257, PMID 27418100]
- SLK19 acts in meiotic cell cycle [PMID 10835382]
- SLK19 acts in nuclear migration [PMID 16443750]
Other statements:
- SLK19 (located in kinetochore) [PMID 10427094]
- SLK19 (located in kinetochore) [PMID 15282802]
- SLK19 (located in spindle midzone) [PMID 10427094]
- SLK19 (located in spindle) [PMID 11533655]